Type: peptide

Targets:
GAL1 receptor [Galr1] (agonist; pIC50 8.4; rat; PMID 10601261)
GAL1 receptor [Galr1] (agonist; pEC50 7.5; rat; PMID 10601261)
GAL2 receptor [Galr2] (agonist; pEC50 8.6; rat; PMID 10601261)
GAL2 receptor [Galr2] (agonist; pIC50 9.6; rat; PMID 10601261)

Ligand: galanin-like peptide